UMP biosynthesis I
GO-CAM causal activity model. Organism: Saccharomyces cerevisiae S288C.
Gene products: URA1, URA10, URA2, URA3, URA4, URA5

Activities in causal order:
1. carbamoyl-phosphate synthase (glutamine-hydrolyzing) activity, enabled by URA2 [automatically integrated combinatorial: GO_REF:0000123]
   water + hydrogencarbonate + ATP(4-) + L-glutamine zwitterion => hydron + L-glutamate(1-) + hydrogenphosphate + ADP(3-) + carbamoyl phosphate(2-) [GO_REF:0000123]
   occurs in: cytosol [GO_REF:0000123]
   part of: 'de novo' UMP biosynthetic process [GO_REF:0000123]
   provides input for step 2 (URA2 aspartate carbamoyltransferase activity) [automatically integrated combinatorial: GO_REF:0000123]

2. aspartate carbamoyltransferase activity, enabled by URA2 [automatically integrated combinatorial: GO_REF:0000123]
   L-aspartate(1-) + carbamoyl phosphate(2-) => hydron + N-carbamoyl-L-aspartate(2-) + hydrogenphosphate [GO_REF:0000123]
   occurs in: cytosol [GO_REF:0000123]
   part of: 'de novo' UMP biosynthetic process [GO_REF:0000123]
   provides input for step 3 (URA4 dihydroorotase activity) [automatically integrated combinatorial: GO_REF:0000123]

3. dihydroorotase activity, enabled by URA4 [automatically integrated combinatorial: GO_REF:0000123]
   hydron + N-carbamoyl-L-aspartate(2-) => water + (S)-dihydroorotate [GO_REF:0000123]
   occurs in: cytosol [GO_REF:0000123]
   part of: 'de novo' UMP biosynthetic process [GO_REF:0000123]
   provides input for step 4 (URA1 dihydroorotate dehydrogenase (fumarate) activity) [automatically integrated combinatorial: GO_REF:0000123]

4. dihydroorotate dehydrogenase (fumarate) activity, enabled by URA1 [automatically integrated combinatorial: GO_REF:0000123]
   fumarate(2-) + (S)-dihydroorotate => succinate(2-) + orotate [GO_REF:0000123]
   occurs in: cytosol [GO_REF:0000123]
   part of: 'de novo' UMP biosynthetic process [GO_REF:0000123]
   provides input for step 6 (URA5 orotate phosphoribosyltransferase activity) [automatically integrated combinatorial: GO_REF:0000123]; step 5 (URA10 orotate phosphoribosyltransferase activity) [automatically integrated combinatorial: GO_REF:0000123]

5. orotate phosphoribosyltransferase activity, enabled by URA10 [automatically integrated combinatorial: GO_REF:0000123]
   orotate + 5-O-phosphonato-alpha-D-ribofuranosyl diphosphate(5-) => orotidine 5'-phosphate(3-) + diphosphoric acid [GO_REF:0000123]
   occurs in: cytosol [GO_REF:0000123]
   part of: 'de novo' UMP biosynthetic process [GO_REF:0000123]
   provides input for step 7 (URA3 orotidine-5'-phosphate decarboxylase activity) [automatically integrated combinatorial: GO_REF:0000123]

6. orotate phosphoribosyltransferase activity, enabled by URA5 [automatically integrated combinatorial: GO_REF:0000123]
   orotate + 5-O-phosphonato-alpha-D-ribofuranosyl diphosphate(5-) => diphosphoric acid + orotidine 5'-phosphate(3-) [GO_REF:0000123]
   occurs in: cytosol [GO_REF:0000123]
   part of: 'de novo' UMP biosynthetic process [GO_REF:0000123]
   provides input for step 7 (URA3 orotidine-5'-phosphate decarboxylase activity) [automatically integrated combinatorial: GO_REF:0000123]

7. orotidine-5'-phosphate decarboxylase activity, enabled by URA3 [automatically integrated combinatorial: GO_REF:0000123]
   hydron + orotidine 5'-phosphate(3-) => carbon dioxide + uridine 5'-monophosphate(2-) [GO_REF:0000123]
   occurs in: cytosol [GO_REF:0000123]
   part of: 'de novo' UMP biosynthetic process [GO_REF:0000123]